Glycerophospholipid Metabolism in an organism that the file does not name (part 2 of 2)
Subsystem of OptFlux repository model iCA1273, a genome-scale metabolic model of an organism that the file does not name. It holds 225 reactions and 20 genes.

114. 2 acyl glycerophospho ethanolamine acyltransferase n C180, EC 2.3.1.40
   2 Acyl sn glycero 3 phosphoethanolamine n C18 0 + ATP + octadecanoate n C18 0 → AMP + phosphatidylethanolamine dioctadecanoyl n C18 0 + Diphosphate  (cytosol)
   Genes: ECW_m3079

115. 2 acyl glycerophospho glycerol acyltransferase n C180
   2 Acyl sn glycero 3 phosphoglycerol n C18 0 + ATP + octadecanoate n C18 0 → AMP + Phosphatidylglycerol dioctadecanoyl n C18 0 + Diphosphate  (cytosol)
   Genes: ECW_m3079

116. Lysophospholipase L2 2 acylglycerophosphotidate n C181
   2 octadec 11 enoyl sn glycerol 3 phosphate + H2O → Glycerol 3 phosphate + 2 H+ + octadecenoate n C18 1  (cytosol)
   Genes: ECW_m4127

117. 2 acyl glycerophospho ethanolamine acyltransferase n C181
   2 Acyl sn glycero 3 phosphoethanolamine n C18 1 + ATP + octadecenoate n C18 1 → AMP + phosphatidylethanolamine dioctadec 11 enoyl n C18 1 + Diphosphate  (cytosol)
   Genes: ECW_m3079

118. 2 acyl glycerophospho glycerol acyltransferase n C181
   2 Acyl sn glycero 3 phosphoglycerol n C18 1 + ATP + octadecenoate n C18 1 → AMP + Phosphatidylglycerol dioctadec 11 enoyl n C18 1 + Diphosphate  (cytosol)
   Genes: ECW_m3079

119. Lysophospholipase L2 2 acylglycerophosphoethanolamine n C120
   2 Acyl sn glycero 3 phosphoethanolamine n C12 0 + H2O → Dodecanoate n C12 0 + sn Glycero 3 phosphoethanolamine + H+  (cytosol)
   Genes: ECW_m4127

120. Lysophospholipase L2 2 acylglycerophosphoethanolamine n C140
   2 Acyl sn glycero 3 phosphoethanolamine n C14 0 + H2O → sn Glycero 3 phosphoethanolamine + H+ + tetradecanoate n C14 0  (cytosol)
   Genes: ECW_m4127

121. Lysophospholipase L2 2 acylglycerophosphoethanolamine n C141
   2 Acyl sn glycero 3 phosphoethanolamine n C14 1 + H2O → sn Glycero 3 phosphoethanolamine + H+ + tetradecenoate n C14 1  (cytosol)
   Genes: ECW_m4127

122. Lysophospholipase L2 2 acylglycerophosphoethanolamine n C160, EC 3.1.1.5
   2 Acyl sn glycero 3 phosphoethanolamine n C16 0 + H2O → sn Glycero 3 phosphoethanolamine + H+ + Hexadecanoate n C16 0  (cytosol)
   Genes: ECW_m4127

123. Lysophospholipase L2 2 acylglycerophosphoethanolamine n C161
   2 Acyl sn glycero 3 phosphoethanolamine n C16 1 + H2O → sn Glycero 3 phosphoethanolamine + H+ + Hexadecenoate n C16 1  (cytosol)
   Genes: ECW_m4127

124. Lysophospholipase L2 2 acylglycerophosphoethanolamine n C180, EC 3.1.1.5
   2 Acyl sn glycero 3 phosphoethanolamine n C18 0 + H2O → sn Glycero 3 phosphoethanolamine + H+ + octadecanoate n C18 0  (cytosol)
   Genes: ECW_m4127

125. Lysophospholipase L2 2 acylglycerophosphoethanolamine n C181
   2 Acyl sn glycero 3 phosphoethanolamine n C18 1 + H2O → sn Glycero 3 phosphoethanolamine + H+ + octadecenoate n C18 1  (cytosol)
   Genes: ECW_m4127

126. Lysophospholipase L2 2 acylglycerophosphoglycerol n C120
   2 Acyl sn glycero 3 phosphoglycerol n C12 0 + H2O → Dodecanoate n C12 0 + Glycerophosphoglycerol + H+  (cytosol)
   Genes: ECW_m4127

127. Lysophospholipase L2 2 acylglycerophosphoglycerol n C140
   2 Acyl sn glycero 3 phosphoglycerol n C14 0 + H2O → Glycerophosphoglycerol + H+ + tetradecanoate n C14 0  (cytosol)
   Genes: ECW_m4127

128. Lysophospholipase L2 2 acylglycerophosphoglycerol n C141
   2 Acyl sn glycero 3 phosphoglycerol n C14 1 + H2O → Glycerophosphoglycerol + H+ + tetradecenoate n C14 1  (cytosol)
   Genes: ECW_m4127

129. Lysophospholipase L2 2 acylglycerophosphoglycerol n C160
   2 Acyl sn glycero 3 phosphoglycerol n C16 0 + H2O → Glycerophosphoglycerol + H+ + Hexadecanoate n C16 0  (cytosol)
   Genes: ECW_m4127

130. Lysophospholipase L2 2 acylglycerophosphoglycerol n C161
   2 Acyl sn glycero 3 phosphoglycerol n C16 1 + H2O → Glycerophosphoglycerol + H+ + Hexadecenoate n C16 1  (cytosol)
   Genes: ECW_m4127

131. Lysophospholipase L2 2 acylglycerophosphoglycerol n C180
   2 Acyl sn glycero 3 phosphoglycerol n C18 0 + H2O → Glycerophosphoglycerol + H+ + octadecanoate n C18 0  (cytosol)
   Genes: ECW_m4127

132. Lysophospholipase L2 2 acylglycerophosphoglycerol n C181
   2 Acyl sn glycero 3 phosphoglycerol n C18 1 + H2O → Glycerophosphoglycerol + H+ + octadecenoate n C18 1  (cytosol)
   Genes: ECW_m4127

133. phosphatidylglycerol phosphate phosphatase periplasm n C140, EC 3.1.3.27
   H2O + Phosphatidylglycerophosphate didodecanoyl n C12 0 → Phosphatidylglycerol didodecanoyl n C12 0 + Phosphate  (periplasm)
   Genes: ECW_m1372 or ECW_m0487

134. cardiolipin synthase periplasmic n C120
   2 Phosphatidylglycerol didodecanoyl n C12 0 ⇌ cardiolipin tetradodecanoyl n C12 0 + Glycerol  (periplasm)
   Genes: ECW_m1341 or ECW_m0845

135. cardiolipin hydrolase periplasm n C120
   cardiolipin tetradodecanoyl n C12 0 + H2O → H+ + 1 2 didodecanoyl sn glycerol 3 phosphate + Phosphatidylglycerol didodecanoyl n C12 0  (periplasm)

136. Phosphatidate phosphatase periplasmic n C120
   H2O + 1 2 didodecanoyl sn glycerol 3 phosphate → 1 2 Diacyl sn glycerol didodecanoyl n C12 0 + Phosphate  (periplasm)
   Genes: ECW_m1372

137. Phospholipase A1 phosphatidate n C120 periplasm, EC 3.1.1.32
   H2O + 1 2 didodecanoyl sn glycerol 3 phosphate → 2 dodecanoyl sn glycerol 3 phosphate + Dodecanoate n C12 0  (periplasm)
   Genes: ECW_m4123

138. Phospholipase A2 phosphatidate n C120 periplasm, EC 3.1.1.4
   H2O + 1 2 didodecanoyl sn glycerol 3 phosphate → 1 dodecanoyl sn glycerol 3 phosphate + Dodecanoate n C12 0 + H+  (periplasm)
   Genes: ECW_m4123

139. Lysophospholipase L1 2 acylglycerophosphotidate n C120 periplasm, EC 3.1.1.5
   1 dodecanoyl sn glycerol 3 phosphate + H2O → Dodecanoate n C12 0 + Glycerol 3 phosphate + H+  (periplasm)
   Genes: ECW_m0567

140. Phospholipase A1 phosphatidylglycerol n C120 periplasm
   H2O + Phosphatidylglycerol didodecanoyl n C12 0 → 2 Acyl sn glycero 3 phosphoglycerol n C12 0 + Dodecanoate n C12 0 + H+  (periplasm)
   Genes: ECW_m4123

141. Phospholipase A2 phosphatidylglycerol n C120 periplasm
   H2O + Phosphatidylglycerol didodecanoyl n C12 0 → 1 Acyl sn glycero 3 phosphoglycerol n C12 0 + Dodecanoate n C12 0 + H+  (periplasm)
   Genes: ECW_m4123

142. Lysophospholipase L1 2 acylglycerophosphoglycerol n C120 periplasm
   1 Acyl sn glycero 3 phosphoglycerol n C12 0 + H2O → Dodecanoate n C12 0 + Glycerophosphoglycerol + H+  (periplasm)
   Genes: ECW_m0567

143. Glycerophosphodiester phosphodiesterase Glycerophosphoglycerol, EC 3.1.4.46
   Glycerophosphoglycerol + H2O → Glycerol 3 phosphate + Glycerol + H+  (periplasm)
   Genes: ECW_m2433

144. cardiolipin synthase periplasmic n C140
   2 Phosphatidylglycerol ditetradecanoyl n C14 0 ⇌ cardiolipin tetratetradecanoyl n C14 0 + Glycerol  (periplasm)
   Genes: ECW_m1341 or ECW_m0845

145. cardiolipin hydrolase periplasm n C140
   cardiolipin tetratetradecanoyl n C14 0 + H2O → H+ + 1 2 ditetradecanoyl sn glycerol 3 phosphate + Phosphatidylglycerol ditetradecanoyl n C14 0  (periplasm)

146. Phosphatidate phosphatase periplasmic n C140
   H2O + 1 2 ditetradecanoyl sn glycerol 3 phosphate → 1 2 Diacyl sn glycerol ditetradecanoyl n C14 0 + Phosphate  (periplasm)
   Genes: ECW_m1372

147. Phospholipase A1 phosphatidate n C140 periplasm, EC 3.1.1.32
   H2O + 1 2 ditetradecanoyl sn glycerol 3 phosphate → 2 tetradecanoyl sn glycerol 3 phosphate + tetradecanoate n C14 0  (periplasm)
   Genes: ECW_m4123

148. Phospholipase A2 phosphatidate n C140 periplasm, EC 3.1.1.4
   H2O + 1 2 ditetradecanoyl sn glycerol 3 phosphate → 1 tetradecanoyl sn glycerol 3 phosphate + H+ + tetradecanoate n C14 0  (periplasm)
   Genes: ECW_m4123

149. Lysophospholipase L1 2 acylglycerophosphotidate n C140 periplasm, EC 3.1.1.5
   1 tetradecanoyl sn glycerol 3 phosphate + H2O → Glycerol 3 phosphate + H+ + tetradecanoate n C14 0  (periplasm)
   Genes: ECW_m0567

150. Phospholipase A1 phosphatidylglycerol n C140 periplasm
   H2O + Phosphatidylglycerol ditetradecanoyl n C14 0 → 2 Acyl sn glycero 3 phosphoglycerol n C14 0 + H+ + tetradecanoate n C14 0  (periplasm)
   Genes: ECW_m4123

151. Phospholipase A2 phosphatidylglycerol n C140 periplasm
   H2O + Phosphatidylglycerol ditetradecanoyl n C14 0 → 1 Acyl sn glycero 3 phosphoglycerol n C14 0 + H+ + tetradecanoate n C14 0  (periplasm)
   Genes: ECW_m4123

152. Lysophospholipase L1 2 acylglycerophosphoglycerol n C140 periplasm
   1 Acyl sn glycero 3 phosphoglycerol n C14 0 + H2O → Glycerophosphoglycerol + H+ + tetradecanoate n C14 0  (periplasm)
   Genes: ECW_m0567

153. cardiolipin synthase periplasmic n C141
   2 Phosphatidylglycerol ditetradec 7 enoyl n C14 1 ⇌ cardiolipin tetratetradec 7 enoyl n C14 1 + Glycerol  (periplasm)
   Genes: ECW_m1341 or ECW_m0845

154. cardiolipin hydrolase periplasm n C141
   cardiolipin tetratetradec 7 enoyl n C14 1 + H2O → H+ + 1 2 ditetradec 7 enoyl sn glycerol 3 phosphate + Phosphatidylglycerol ditetradec 7 enoyl n C14 1  (periplasm)

155. Phosphatidate phosphatase periplasmic n C141
   H2O + 1 2 ditetradec 7 enoyl sn glycerol 3 phosphate → 1 2 Diacyl sn glycerol ditetradec 7 enoyl n C14 1 + Phosphate  (periplasm)
   Genes: ECW_m1372

156. Phospholipase A1 phosphatidate n C141 periplasm, EC 3.1.1.32
   H2O + 1 2 ditetradec 7 enoyl sn glycerol 3 phosphate → 2 tetradec 7 enoyl sn glycerol 3 phosphate + tetradecenoate n C14 1  (periplasm)
   Genes: ECW_m4123

157. Phospholipase A2 phosphatidate n C141 periplasm, EC 3.1.1.4
   H2O + 1 2 ditetradec 7 enoyl sn glycerol 3 phosphate → 1 tetradec 7 enoyl sn glycerol 3 phosphate + H+ + tetradecenoate n C14 1  (periplasm)
   Genes: ECW_m4123

158. Lysophospholipase L1 2 acylglycerophosphotidate n C141 periplasm, EC 3.1.1.5
   1 tetradec 7 enoyl sn glycerol 3 phosphate + H2O → Glycerol 3 phosphate + H+ + tetradecenoate n C14 1  (periplasm)
   Genes: ECW_m0567

159. Phospholipase A1 phosphatidylglycerol n C141 periplasm
   H2O + Phosphatidylglycerol ditetradec 7 enoyl n C14 1 → 2 Acyl sn glycero 3 phosphoglycerol n C14 1 + H+ + tetradecenoate n C14 1  (periplasm)
   Genes: ECW_m4123

160. Phospholipase A2 phosphatidylglycerol n C141 periplasm
   H2O + Phosphatidylglycerol ditetradec 7 enoyl n C14 1 → 1 Acyl sn glycero 3 phosphoglycerol n C14 1 + H+ + tetradecenoate n C14 1  (periplasm)
   Genes: ECW_m4123

161. Lysophospholipase L1 2 acylglycerophosphoglycerol n C141 periplasm
   1 Acyl sn glycero 3 phosphoglycerol n C14 1 + H2O → Glycerophosphoglycerol + H+ + tetradecenoate n C14 1  (periplasm)
   Genes: ECW_m0567

162. cardiolipin synthase periplasmic n C160
   2 Phosphatidylglycerol dihexadecanoyl n C16 0 ⇌ cardiolipin tetrahexadecanoyl n C16 0 + Glycerol  (periplasm)
   Genes: ECW_m1341 or ECW_m0845

163. cardiolipin hydrolase periplasm n C160
   cardiolipin tetrahexadecanoyl n C16 0 + H2O → H+ + 1 2 dihexadecanoyl sn glycerol 3 phosphate + Phosphatidylglycerol dihexadecanoyl n C16 0  (periplasm)

164. Phosphatidate phosphatase periplasmic n C160, EC 3.1.3.4
   H2O + 1 2 dihexadecanoyl sn glycerol 3 phosphate → 1 2 Diacyl sn glycerol dihexadecanoyl n C16 0 + Phosphate  (periplasm)
   Genes: ECW_m1372

165. Phospholipase A1 phosphatidate n C160 periplasm, EC 3.1.1.32
   H2O + 1 2 dihexadecanoyl sn glycerol 3 phosphate → 2 hexadecanoyl sn glycerol 3 phosphate + Hexadecanoate n C16 0  (periplasm)
   Genes: ECW_m4123

166. Phospholipase A2 phosphatidate n C160 periplasm, EC 3.1.1.4
   H2O + 1 2 dihexadecanoyl sn glycerol 3 phosphate → 1 hexadecanoyl sn glycerol 3 phosphate + H+ + Hexadecanoate n C16 0  (periplasm)
   Genes: ECW_m4123

167. Lysophospholipase L1 2 acylglycerophosphotidate n C160 periplasm, EC 3.1.1.5
   1 hexadecanoyl sn glycerol 3 phosphate + H2O → Glycerol 3 phosphate + H+ + Hexadecanoate n C16 0  (periplasm)
   Genes: ECW_m0567

168. Phospholipase A1 phosphatidylglycerol n C160 periplasm
   H2O + Phosphatidylglycerol dihexadecanoyl n C16 0 → 2 Acyl sn glycero 3 phosphoglycerol n C16 0 + H+ + Hexadecanoate n C16 0  (periplasm)
   Genes: ECW_m4123

169. Phospholipase A2 phosphatidylglycerol n C160 periplasm
   H2O + Phosphatidylglycerol dihexadecanoyl n C16 0 → 1 Acyl sn glycero 3 phosphoglycerol n C16 0 + H+ + Hexadecanoate n C16 0  (periplasm)
   Genes: ECW_m4123

170. Lysophospholipase L1 2 acylglycerophosphoglycerol n C160 periplasm
   1 Acyl sn glycero 3 phosphoglycerol n C16 0 + H2O → Glycerophosphoglycerol + H+ + Hexadecanoate n C16 0  (periplasm)
   Genes: ECW_m0567

171. cardiolipin synthase periplasmic n C161
   2 Phosphatidylglycerol dihexadec 9 enoyl n C16 1 ⇌ cardiolipin tetrahexadec 9 enoyl n C16 1 + Glycerol  (periplasm)
   Genes: ECW_m1341 or ECW_m0845

172. cardiolipin hydro+B2078lase periplasm n C161
   cardiolipin tetrahexadec 9 enoyl n C16 1 + H2O → H+ + 1 2 dihexadec 9 enoyl sn glycerol 3 phosphate + Phosphatidylglycerol dihexadec 9 enoyl n C16 1  (periplasm)

173. Phosphatidate phosphatase periplasmic n C161
   H2O + 1 2 dihexadec 9 enoyl sn glycerol 3 phosphate → 1 2 Diacyl sn glycerol dihexadec 9 enoyl n C16 1 + Phosphate  (periplasm)
   Genes: ECW_m1372

174. Phospholipase A1 phosphatidate n C161 periplasm
   H2O + 1 2 dihexadec 9 enoyl sn glycerol 3 phosphate → 2 hexadec 9 enoyl sn glycerol 3 phosphate + Hexadecenoate n C16 1  (periplasm)
   Genes: ECW_m4123

175. Phospholipase A2 phosphatidate n C161 periplasm
   H2O + 1 2 dihexadec 9 enoyl sn glycerol 3 phosphate → 1 hexadec 9 enoyl sn glycerol 3 phosphate + H+ + Hexadecenoate n C16 1  (periplasm)
   Genes: ECW_m4123

176. Lysophospholipase L1 2 acylglycerophosphotidate n C161 periplasm
   1 hexadec 9 enoyl sn glycerol 3 phosphate + H2O → Glycerol 3 phosphate + H+ + Hexadecenoate n C16 1  (periplasm)
   Genes: ECW_m0567

177. Phospholipase A1 phosphatidylglycerol n C161 periplasm
   H2O + Phosphatidylglycerol dihexadec 9 enoyl n C16 1 → 2 Acyl sn glycero 3 phosphoglycerol n C16 1 + H+ + Hexadecenoate n C16 1  (periplasm)
   Genes: ECW_m4123

178. Phospholipase A2 phosphatidylglycerol n C161 periplasm
   H2O + Phosphatidylglycerol dihexadec 9 enoyl n C16 1 → 1 Acyl sn glycero 3 phosphoglycerol n C16 1 + H+ + Hexadecenoate n C16 1  (periplasm)
   Genes: ECW_m4123

179. Lysophospholipase L1 2 acylglycerophosphoglycerol n C161 periplasm
   1 Acyl sn glycero 3 phosphoglycerol n C16 1 + H2O → Glycerophosphoglycerol + H+ + Hexadecenoate n C16 1  (periplasm)
   Genes: ECW_m0567

180. cardiolipin synthase periplasmic n C180
   2 Phosphatidylglycerol dioctadecanoyl n C18 0 ⇌ cardiolipin tetraoctadecanoyl n C18 0 + Glycerol  (periplasm)
   Genes: ECW_m1341 or ECW_m0845

181. cardiolipin hydrolase periplasm n C180
   cardiolipin tetraoctadecanoyl n C18 0 + H2O → H+ + 1 2 dioctadecanoyl sn glycerol 3 phosphate + Phosphatidylglycerol dioctadecanoyl n C18 0  (periplasm)

182. Phosphatidate phosphatase periplasmic n C180
   H2O + 1 2 dioctadecanoyl sn glycerol 3 phosphate → 1 2 Diacyl sn glycerol dioctadecanoyl n C18 0 + Phosphate  (periplasm)
   Genes: ECW_m1372

183. Phospholipase A1 phosphatidate n C180 periplasm, EC 3.1.1.32
   H2O + 1 2 dioctadecanoyl sn glycerol 3 phosphate → 2 octadecanoyl sn glycerol 3 phosphate + octadecanoate n C18 0  (periplasm)
   Genes: ECW_m4123

184. Phospholipase A2 phosphatidate n C180 periplasm, EC 3.1.1.4
   H2O + 1 2 dioctadecanoyl sn glycerol 3 phosphate → 1 octadecanoyl sn glycerol 3 phosphate + H+ + octadecanoate n C18 0  (periplasm)
   Genes: ECW_m4123

185. Lysophospholipase L1 2 acylglycerophosphotidate n C180 periplasm, EC 3.1.1.5
   1 octadecanoyl sn glycerol 3 phosphate + H2O → Glycerol 3 phosphate + H+ + octadecanoate n C18 0  (periplasm)
   Genes: ECW_m0567

186. Phospholipase A1 phosphatidylglycerol n C180 periplasm
   H2O + Phosphatidylglycerol dioctadecanoyl n C18 0 → 2 Acyl sn glycero 3 phosphoglycerol n C18 0 + H+ + octadecanoate n C18 0  (periplasm)
   Genes: ECW_m4123

187. Phospholipase A2 phosphatidylglycerol n C180 periplasm
   H2O + Phosphatidylglycerol dioctadecanoyl n C18 0 → 1 Acyl sn glycero 3 phosphoglycerol n C18 0 + H+ + octadecanoate n C18 0  (periplasm)
   Genes: ECW_m4123

188. Lysophospholipase L1 2 acylglycerophosphoglycerol n C180 periplasm
   1 Acyl sn glycero 3 phosphoglycerol n C18 0 + H2O → Glycerophosphoglycerol + H+ + octadecanoate n C18 0  (periplasm)
   Genes: ECW_m0567

189. cardiolipin synthase periplasmic n C181
   2 Phosphatidylglycerol dioctadec 11 enoyl n C18 1 ⇌ cardiolipin tetraoctadec 11 enoyl n C18 1 + Glycerol  (periplasm)
   Genes: ECW_m1341 or ECW_m0845

190. cardiolipin hydrolase periplasm n C181
   cardiolipin tetraoctadec 11 enoyl n C18 1 + H2O → H+ + 1 2 dioctadec 11 enoyl sn glycerol 3 phosphate + Phosphatidylglycerol dioctadec 11 enoyl n C18 1  (periplasm)

191. Phosphatidate phosphatase periplasmic n C181
   H2O + 1 2 dioctadec 11 enoyl sn glycerol 3 phosphate → 1 2 Diacyl sn glycerol dioctadec 11 enoyl n C18 1 + Phosphate  (periplasm)
   Genes: ECW_m1372

192. Phospholipase A1 phosphatidate n C181 periplasm
   H2O + 1 2 dioctadec 11 enoyl sn glycerol 3 phosphate → 2 octadec 11 enoyl sn glycerol 3 phosphate + octadecenoate n C18 1  (periplasm)
   Genes: ECW_m4123

193. Phospholipase A2 phosphatidate n C181 periplasm
   H2O + 1 2 dioctadec 11 enoyl sn glycerol 3 phosphate → 1 octadec 11 enoyl sn glycerol 3 phosphate + H+ + octadecenoate n C18 1  (periplasm)
   Genes: ECW_m4123

194. Lysophospholipase L1 2 acylglycerophosphotidate n C181 periplasm
   1 octadec 11 enoyl sn glycerol 3 phosphate + H2O → Glycerol 3 phosphate + H+ + octadecenoate n C18 1  (periplasm)
   Genes: ECW_m0567

195. Phospholipase A1 phosphatidylglycerol n C181 periplasm
   H2O + Phosphatidylglycerol dioctadec 11 enoyl n C18 1 → 2 Acyl sn glycero 3 phosphoglycerol n C18 1 + H+ + octadecenoate n C18 1  (periplasm)
   Genes: ECW_m4123

196. Phospholipase A2 phosphatidylglycerol n C181 periplasm
   H2O + Phosphatidylglycerol dioctadec 11 enoyl n C18 1 → 1 Acyl sn glycero 3 phosphoglycerol n C18 1 + H+ + octadecenoate n C18 1  (periplasm)
   Genes: ECW_m4123

197. Lysophospholipase L1 2 acylglycerophosphoglycerol n C181 periplasm
   1 Acyl sn glycero 3 phosphoglycerol n C18 1 + H2O → Glycerophosphoglycerol + H+ + octadecenoate n C18 1  (periplasm)
   Genes: ECW_m0567

198. phosphatidylglycerol phosphate phosphatase periplasm n C140
   H2O + Phosphatidylglycerophosphate ditetradecanoyl n C14 0 → Phosphatidylglycerol ditetradecanoyl n C14 0 + Phosphate  (periplasm)
   Genes: ECW_m1372 or ECW_m0487

199. phosphatidylglycerol phosphate phosphatase periplasm n C141
   H2O + Phosphatidylglycerophosphate ditetradec 7 enoyl n C14 1 → Phosphatidylglycerol ditetradec 7 enoyl n C14 1 + Phosphate  (periplasm)
   Genes: ECW_m0487 or ECW_m1372

200. phosphatidylglycerol phosphate phosphatase periplasm n C160, EC 3.1.3.27
   H2O + Phosphatidylglycerophosphate dihexadecanoyl n C16 0 → Phosphatidylglycerol dihexadecanoyl n C16 0 + Phosphate  (periplasm)
   Genes: ECW_m0487 or ECW_m1372

201. phosphatidylglycerol phosphate phosphatase periplasm n C161, EC 3.1.3.27
   H2O + Phosphatidylglycerophosphate dihexadec 9 enoyl n C16 1 → Phosphatidylglycerol dihexadec 9 enoyl n C16 1 + Phosphate  (periplasm)
   Genes: ECW_m1372 or ECW_m0487

202. phosphatidylglycerol phosphate phosphatase periplasm n C180, EC 3.1.3.27
   H2O + Phosphatidylglycerophosphate dioctadecanoyl n C18 0 → Phosphatidylglycerol dioctadecanoyl n C18 0 + Phosphate  (periplasm)
   Genes: ECW_m1372 or ECW_m0487

203. phosphatidylglycerol phosphate phosphatase periplasm n C181, EC 3.1.3.27
   H2O + Phosphatidylglycerophosphate dioctadec 11 enoyl n C18 1 → Phosphatidylglycerol dioctadec 11 enoyl n C18 1 + Phosphate  (periplasm)
   Genes: ECW_m0487 or ECW_m1372

204. Phospholipase A1 phosphatidylethanolamine n C120 periplasm
   H2O + phosphatidylethanolamine didodecanoyl n C12 0 → 2 Acyl sn glycero 3 phosphoethanolamine n C12 0 + Dodecanoate n C12 0 + H+  (periplasm)
   Genes: ECW_m4123

205. Phospholipase A1 phosphatidylethanolamine n C140 periplasm
   H2O + phosphatidylethanolamine ditetradecanoyl n C14 0 → 2 Acyl sn glycero 3 phosphoethanolamine n C14 0 + H+ + tetradecanoate n C14 0  (periplasm)
   Genes: ECW_m4123

206. Phospholipase A1 phosphatidylethanolamine n C141 periplasm
   H2O + phosphatidylethanolamine ditetradec 7 enoyl n C14 1 → 2 Acyl sn glycero 3 phosphoethanolamine n C14 1 + H+ + tetradecenoate n C14 1  (periplasm)
   Genes: ECW_m4123

207. Phospholipase A1 phosphatidylethanolamine n C160 periplasm, EC 3.1.1.32
   H2O + phosphatidylethanolamine dihexadecanoyl n C16 0 → 2 Acyl sn glycero 3 phosphoethanolamine n C16 0 + H+ + Hexadecanoate n C16 0  (periplasm)
   Genes: ECW_m4123

208. Phospholipase A1 phosphatidylethanolamine n C161 periplasm
   H2O + phosphatidylethanolamine dihexadec 9enoyl n C16 1 → 2 Acyl sn glycero 3 phosphoethanolamine n C16 1 + H+ + Hexadecenoate n C16 1  (periplasm)
   Genes: ECW_m4123

209. Phospholipase A1 phosphatidylethanolamine n C180 periplasm, EC 3.1.1.32
   H2O + phosphatidylethanolamine dioctadecanoyl n C18 0 → 2 Acyl sn glycero 3 phosphoethanolamine n C18 0 + H+ + octadecanoate n C18 0  (periplasm)
   Genes: ECW_m4123

210. Phospholipase A1 phosphatidylethanolamine n C181 periplasm
   H2O + phosphatidylethanolamine dioctadec 11 enoyl n C18 1 → 2 Acyl sn glycero 3 phosphoethanolamine n C18 1 + H+ + octadecenoate n C18 1  (periplasm)
   Genes: ECW_m4123

211. Phospholipase A2 phosphatidylethanolamine n C120 periplasm
   H2O + phosphatidylethanolamine didodecanoyl n C12 0 → 1 Acyl sn glycero 3 phosphoethanolamine n C12 0 + Dodecanoate n C12 0 + H+  (periplasm)
   Genes: ECW_m4123

212. Lysophospholipase L1 2 acylglycerophosphoethanolamine n C120 periplasm
   1 Acyl sn glycero 3 phosphoethanolamine n C12 0 + H2O → Dodecanoate n C12 0 + sn Glycero 3 phosphoethanolamine + H+  (periplasm)
   Genes: ECW_m0567

213. Glycerophosphodiester phosphodiesterase Glycerophosphoethanolamine, EC 3.1.4.2, 3.1.4.46
   sn Glycero 3 phosphoethanolamine + H2O → Ethanolamine + Glycerol 3 phosphate + H+  (periplasm)
   Genes: ECW_m2433

214. Phospholipase A2 phosphatidylethanolamine n C140 periplasm
   H2O + phosphatidylethanolamine ditetradecanoyl n C14 0 → 1 Acyl sn glycero 3 phosphoethanolamine n C14 0 + H+ + tetradecanoate n C14 0  (periplasm)
   Genes: ECW_m4123

215. Lysophospholipase L1 2 acylglycerophosphoethanolamine n C140 periplasm
   1 Acyl sn glycero 3 phosphoethanolamine n C14 0 + H2O → sn Glycero 3 phosphoethanolamine + H+ + tetradecanoate n C14 0  (periplasm)
   Genes: ECW_m0567

216. Phospholipase A2 phosphatidylethanolamine n C141 periplasm
   H2O + phosphatidylethanolamine ditetradec 7 enoyl n C14 1 → 1 Acyl sn glycero 3 phosphoethanolamine n C14 1 + H+ + tetradecenoate n C14 1  (periplasm)
   Genes: ECW_m4123

217. Lysophospholipase L1 2 acylglycerophosphoethanolamine n C141 periplasm
   1 Acyl sn glycero 3 phosphoethanolamine n C14 1 + H2O → sn Glycero 3 phosphoethanolamine + H+ + tetradecenoate n C14 1  (periplasm)
   Genes: ECW_m0567

218. Phospholipase A2 phosphatidylethanolamine n C160 periplasm
   H2O + phosphatidylethanolamine dihexadecanoyl n C16 0 → 1 Acyl sn glycero 3 phosphoethanolamine n C16 0 + H+ + Hexadecanoate n C16 0  (periplasm)
   Genes: ECW_m4123

219. Lysophospholipase L1 2 acylglycerophosphoethanolamine n C160 periplasm
   1 Acyl sn glycero 3 phosphoethanolamine n C16 0 + H2O → sn Glycero 3 phosphoethanolamine + H+ + Hexadecanoate n C16 0  (periplasm)
   Genes: ECW_m0567

220. Phospholipase A2 phosphatidylethanolamine n C161 periplasm
   H2O + phosphatidylethanolamine dihexadec 9enoyl n C16 1 → 1 Acyl sn glycero 3 phosphoethanolamine n C16 1 + H+ + Hexadecenoate n C16 1  (periplasm)
   Genes: ECW_m4123

221. Lysophospholipase L1 2 acylglycerophosphoethanolamine n C161 periplasm
   1 Acyl sn glycero 3 phosphoethanolamine n C16 1 + H2O → sn Glycero 3 phosphoethanolamine + H+ + Hexadecenoate n C16 1  (periplasm)
   Genes: ECW_m0567

222. Phospholipase A2 phosphatidylethanolamine n C180 periplasm
   H2O + phosphatidylethanolamine dioctadecanoyl n C18 0 → 1 Acyl sn glycero 3 phosphoethanolamine n C18 0 + H+ + octadecanoate n C18 0  (periplasm)
   Genes: ECW_m4123

223. Lysophospholipase L1 2 acylglycerophosphoethanolamine n C180 periplasm
   1 Acyl sn glycero 3 phosphoethanolamine n C18 0 + H2O → sn Glycero 3 phosphoethanolamine + H+ + octadecanoate n C18 0  (periplasm)
   Genes: ECW_m0567

224. Phospholipase A2 phosphatidylethanolamine n C181 periplasm
   H2O + phosphatidylethanolamine dioctadec 11 enoyl n C18 1 → 1 Acyl sn glycero 3 phosphoethanolamine n C18 1 + H+ + octadecenoate n C18 1  (periplasm)
   Genes: ECW_m4123

225. Lysophospholipase L1 2 acylglycerophosphoethanolamine n C181 periplasm
   1 Acyl sn glycero 3 phosphoethanolamine n C18 1 + H2O → sn Glycero 3 phosphoethanolamine + H+ + octadecenoate n C18 1  (periplasm)
   Genes: ECW_m0567